# RL3595 regulon

Organism: Azorhizobium caulinodans ORS 571
Source: RegPrecise 3
Regulator type: Transcription factor
Regulation mode: repressor
Size: 3 genes in 2 operons
Method: comparative genomics reconstruction; positions are relative to the first gene's start codon

Regulated operons:
Operon PF00701-PF00083
  Site: TGATGGGAACGTTCCCGCTA at -93 (score 6.7)
  PF00701 (AZC_2857): Dihydrodipicolinate synthase-like protein
  PF00083 (AZC_2858): Putative sugar phosphate permease, MFS superfamily
Operon RL3595
  Site: TAGCGGGAACGTTCCCATCA at -28 (score 6.7)
  RL3595 (AZC_2856): Putative regulator of PF00701, LacI family

Biological process: Sugar utilization
Regulator family: LacI
Regulator locus tag: AZC_2856
Regulog: RL3595 - Rhizobiales
